# The Tripartite Haemolysin BL (HBL) Family (TC 1.C.41)

Transporter Classification Database family. Class 1: Channels/Pores; subclass 1.C: Pore-Forming Toxins (Proteins and Peptides). Superfamily: Pore-forming Cytotoxin (PfCTx) Superfamily. 19 transport systems.

1.C.41.1.1  The tripartite haemolysin BL, consisting of HblA, HblC and HblD (Sastalla et al. 2013). These proteins are secreted via the general secretory pathway (Fagerlund et al. 2010). The 3D structure is known (PDB# 2NRJ; Gupta et al. 2023
Example: HBL of Bacillus cereus [Bacteria]
Substrates: orobol
Proteins: Q9L4L8 - HBL aka HBLC - Bacillus cereus - 1 TMS; Q9REG6 - HBL aka HBLA - Bacillus cereus - 1 TMS; Q9REG7 - HBL aka HBLD - Bacillus cereus - 3 TMS
PMIDs: 10589720
Pfam: PF05791

1.C.41.1.2  Pore-forming haemolysin YhlA of 331 aas (Chen et al. 1996).
Example: YhlA of Edwardsiella tarda [Bacteria]
Substrates: orobol
Protein: Q47877 - Uncharacterized 34.8 kDa protein in hlyA 3'region - Edwardsiella tarda - Cell membrane / Single-pass membrane protein
PMIDs: 8639026
Pfam: PF05791

1.C.41.1.3  The non-hemolytic pore-forming cyto-enterotoxin, Nhe (Fagerlund et al., 2008; Sastalla et al. 2013), a three-partite toxin. Pore formation and subsequent lysis of target cells caused by Nhe is an orchestrated process comprising three steps: (i) formation of NheB/C oligomers in solution, (ii) attachment of the oligomers to the cell membrane, (iii) binding of NheA to the oligomers (Fox et al. 2020). The benefit of these complexes is more stable cell binding as well as stronger and earlier cytotoxic effects. High molecular mass hetero-oligomers (~620 kDa), probably consist of one NheC and up to 15 NheB. NheBC induces membrane permeability. Formation of stable transmembrane channels with a conductance of about 870 pS and a diameter of about 2 nm due to the application of NheBC could be demonstrated in lipid bilayer experiments (Zhu et al. 2015). Thus, the NheBC complex increases the membrane permeability prior to the emergence of full pores containing also NheA. NHE can induce apoptosis (Liu et al. 2016) and activates the NLRP3 inflammasome (Fox et al. 2020). Bacillus cereus extracellular vesicles act as shuttles for biologically active multicomponent enterotoxins (Buchacher et al. 2023).
Example: Nhe of Baccilus cereus Nhe-L1 (NheB; 402aas) (Q63CS3) Nhe-L2 (NheA; 386aas) (Q63CS4) NheC (359aas) (Q2TM55) [Firmicutes]
Substrates: orobol
Proteins: Q2TM55 - NheC - Bacillus cereus - 1 TMS; Q63CS3 - Nhe-L1 - Bacillus cereus (strain ZK / E33L) - 3 TMS - Cell membrane / Multi-pass membrane protein; Q63CS4 - Nhe-L2 - Bacillus cereus (strain ZK / E33L) - 1 TMS
PMIDs: 16621833
Pfam: PF05791

1.C.41.1.4  MakABE tricomponent cytotoxin. Tetrameric MakA cytotoxin of 369 aas and 2 or 3 TMSs in a 1 (moderately hydrophobic, N-terminal) + 2 TMS (central, very hydrophobic) arrangement. The protein-lipid interactions at low pH induce oligomerization of the MakA cytotoxin (Nadeem et al. 2022). The alpha-pore-forming toxins (α-PFTs) from pathogenic bacteria damage host cell membranes by pore formation. Nadeem et al. 2022 demonstrated the mechanism of MakA/B/E tripartite toxin, MakA is involved in membrane pore formation similar to other α-PFTs. In contrast, MakA in isolation forms tube-like structures in acidic endosomal compartments of epithelial cells in vitro. Nadeem et al. 2022 unraveled the dynamics of tubular growth, which occurs in a pH-, lipid-, and concentration-dependent manner. Within acidified organelle lumens or when incubated with cells in acidic media, MakA forms oligomers and remodels membranes into high-curvature tubes leading to loss of membrane integrity. A 3.7 Å cryo-EM structure of MakA filaments (7P3RA-D) revealed a unique protein-lipid superstructure. MakA forms a pinecone-like spiral with a central cavity and a thin annular lipid bilayer embedded between the MakA transmembrane helices in its active alpha-PFT conformation. MakB of 355 aas and possibly 2 central TMSs is a motility-associated killer factor (6W1W_A,B; 6TAO_A,B). MakA and MakB appear to be distantly related to each other (~20% identical over most of their lengths). MakE was not found in the NCBI database. V. cholerae MakA is a cholesterol-binding pore-forming toxin that induces non-canonical autophagy (Jia et al. 2022). Protein-lipid interactions at low pH induces oligomerization of the MakA cytotoxin from Vibrio cholerae (Nadeem et al. 2022).
Example: MakABE of Vibrio cholerae
Substrates: molecule, molecule
Proteins: WP_053033655.1 - HBL/NHE enterotoxin family protein - Vibrio cholerae - 2 TMS; AAF96780.1 - hypothetical protein VC_A0882 - Vibrio cholerae O1 biovar El Tor str. N16961 - 2 TMS

1.C.41.1.5  Toxin homolog of 355 aas and 2 TMSs.
Example: Toxin of Chryseobacterium viscerum
Protein: PWN57955.1 - hypothetical protein C1634_025215 - Chryseobacterium viscerum - 2 TMS

1.C.41.2.1  Nematicidal pesticide pore-forming crystal protein α-toxin, Cry6Aa (Cry6A; CryVIa) of 475 aas. It is structurally similar to HlyE (TC# 1.C.10.1.1) (Dementiev et al. 2016). The X-ray struction of residues 1 - 396 at 1.9 Å resolution shows a structure similar to to those of Cly toxins (Huang et al. 2016).
Example: Cry6Aa of Bacillus thuringiensis
Substrates: orobol
Protein: cry6Aa (Q45757) - Pesticidal crystal protein Cry6Aa - Bacillus thuringiensis
Structures: 5GHE, 5KUC, 5KUD

1.C.41.2.2  Uncharacterized toxin of 407 aas,
Example: Toxin of Pseudoalteromonas piscicida
Substrates: molecule
Protein: U1KDR4 - Uncharacterized protein - Pseudoalteromonas piscicida JCM 20779 - 1 TMS

1.C.41.2.3  Uncharacterized toxin of 383 aas.
Example: Toxin of Clostridium kluyveri
Substrates: molecule
Protein: A5N119 - Uncharacterized protein - Clostridium kluyveri (strain ATCC 8527 / DSM 555 / NCIMB 10680) - 2 TMS

1.C.41.2.4  Uncharacterized toxin of 389 aas
Example: Toxin of Schizophyllum commune
Substrates: molecule
Protein: D8Q4J7 - Putative uncharacterized protein - Schizophyllum commune (strain H4-8 / FGSC 9210) (Split gill fungus)

1.C.41.2.5  Uncharacterized toxin of 420 aas
Example: Toxin of Hypocrea virens (Gliocladium virens) (Trichoderma virens)
Substrates: molecule
Protein: G9MZB0 - Uncharacterized protein - Hypocrea virens (strain Gv29-8 / FGSC 10586) (Gliocladium virens)

1.C.41.2.6  Putative toxin of 415 aas and 1 TMS
Example: Toxin of Pseudomonas cichorii
Substrates: molecule
Protein: W0H3Q2 - Uncharacterized protein - Pseudomonas cichorii JBC1 - 1 TMS

1.C.41.2.7  The two component pore-forming toxin (PFT), YaxA-YaxB, where YaxA is 410 aas with 1 central TMS, and YaxB is 344 aas with no TMS. X-ray structures are available (Bräuning et al. 2018). While a yaxAB mutant (ΔyaxAB) is capable of colonizing mice at the same level as the wild type, the mutation slightly delays the course of infection and results in differing pathology in the spleen. Wagner et al. 2013 found that yaxAB encode a cytotoxin capable of lysing mammalian cells, that both YaxA and YaxB are required for cytotoxic activity, and that the two proteins associate. YaxAB-mediated cell death occurs via osmotic lysis through the formation of distinct membrane pores. In silico tertiary structural analysis identified predicted structural homology between YaxA and proteins in pore-forming toxin complexes from Bacillus cereus (HBL-B) and Escherichia coli (HlyE). Thus, it appears that YaxAB function as virulence factors by inducing cell lysis through the formation of pores in the host cell membrane (Wagner et al. 2013). YaxAB represents a family of binary α-PFTs with orthologues in human, insect, and plant pathogens. Bräuning et al. 2018 presented crystal structures of YaxA and YaxB, together with a cryo-electron microscopy map of the YaxAB complex. Their structures revealed a pore predominantly composed of decamers of YaxA-YaxB heterodimers. Both subunits bear membrane-active moieties, but only YaxA is capable of binding to membranes by itself. YaxB can subsequently be recruited to membrane-associated YaxA and induced to present its lytic transmembrane helices. Pore formation can progress by further oligomerization of YaxA-YaxB dimers (Bräuning et al. 2018). The 3D structure is known (PDB# 6GY6 and 6EL1; Gupta et al. 2023). YaxA has a sequence identity of 22% with YaxBm and both proteins have α-helical folds comprising a two-helix coiled-coil stalk and five-helix bundle head domain that is similar to that of ClyA family (Bräuning et al. 2018).
Example: YaxAB of Yersinia enterocolitica
Substrates: molecule
Proteins: WP_005169901.1 - hypothetical protein - Yersinia enterocolitica - 2 TMS; WP_011816274.1 - hypothetical protein - Yersinia enterocolitica

1.C.41.2.8  Two component cytotoxin consisting of XaxA of 408 aas and XaxB of 350 aas. Xenorhabdus nematophila, a member of the Enterobacteriaceae, kills many species of insects by strongly depressing the immune system and colonizing the entire body. The peptide cytotoxin, XaxAB, has been purified from X. nematophila broth, and the cytolytic effect on insect immunocytes and the hemolytic effect on mammalian red blood cells have been described (Vigneux et al. 2007). This toxin, Xenorhabdus alpha-xenorhabdolysin (Xax), triggers apoptosis in both insect and mammalian cells. Vigneux et al. 2007 also cloned and sequenced xaxAB, and showed that hemolytic activity was observed only if the two proteins were added in the appropriate order. The membrane inserted complex forms a 1-1.3 MDa large pore complexes to perforate the host cell membrane. Schubert et al. 2018 reported the cryo-EM structure of the XaxAB pore complex and the crystal structures of the soluble monomers of XaxA and XaxB. The structures reveal that XaxA and XaxB are built similarly and appear as heterodimers in the 12-15 subunit containing pore, classifying XaxAB as bi-component α-PFT. Major conformational changes in XaxB, including the swinging out of an amphipathic helix, are responsible for membrane insertion. XaxA acts as an activator and stabilizer for XaxB that forms the actual transmembrane pore. A novel structural model for the mechanism of Xax intoxication was proposed (Schubert et al. 2018). Kopanja et al. 2018 determined the influence of an ostreolysin A/pleurotolysin B complex (OlyA/PlyB) on the morphology of murine neuronal NG108-15 cells. The 3D structure at 4 Å resolution has been solved (PDB# 6GY6; Gupta et al. 2023).
Example: XaxAB of Xenorhabdus nematophila
Substrates: molecule
Proteins: CBJ91797 - CBJ91797.1 XaxA - Xenorhabdus nematophila ATCC 19061 - 2 TMS; CBJ91798 - CBJ91798.1 XaxB - Xenorhabdus nematophila ATCC 19061

1.C.41.2.9  
Substrates: molecule
Proteins: PHM39969.1; PHM39970.1

1.C.41.2.10  Binary cytotoxin component of 321 aas.
Example: Binary cytotoxin component of Pseudomonas syringae
Protein: PHN81357 - PHN81357.1 binary cytotoxin component - Pseudomonas syringae pv. cerasicola - 1 TMS

1.C.41.3.1  Putative toxin of 396 aas and 1 or 2 central and closely packed TMSs.
Example: Putative toxin of Lachnospiraceae bacterium (gut metagenome)
Protein: MBQ9361099.1 - hypothetical protein IJT96_08700 - Lachnospiraceae bacterium - 1 TMS

1.C.41.3.2  Putative toxin of 405 aas and 2 central, closely spaced TMSs.
Example: Putative toxin of Phocaeicola vulgatus
Protein: WP_234222780.1 - hypothetical protein - Phocaeicola vulgatus - 2 TMS

1.C.41.3.3  Putative toxin of 372 aas and 2 TMSs.
Example: Putative toxin of Portibacter sp.
Protein: WP_235297144.1 - hypothetical protein - Portibacter sp. 10MBP4-2-1 - 2 TMS

1.C.41.3.4  Putative toxin of 400 aas and 2 central TMSs.
Example: Putative toxin of Treponema sp.
Protein: MBQ9622170.1 - hypothetical protein IJR39_02370 - Treponema sp. - 2 TMS